# Glycocholic acid
Organism: Homo sapiens

Receptors in cell-cell communication lists:
NR1H4 (Bile acid receptor): listed by MetaLinksDB; metabolite activation; score 756
SLCO1B1 (Solute carrier organic anion transporter family member 1B1): listed by MetaLinksDB; metabolite activation; score 915